Organism: Clavibacter michiganensis subsp. michiganensis (strain NCPPB 382)

Sub-pathway: (S)-dihydroorotate from bicarbonate
Step 1 of 3: Carbamoyl phosphate synthase large chain, gene carB (CMM_1782), UniProt A5CRX5, EC 6.3.4.16, 6.3.5.5
  hydrogencarbonate + L-glutamine + 2 ATP + H2O = carbamoyl phosphate + L-glutamate + 2 ADP + phosphate + 2 H(+) [RHEA:18633]
  hydrogencarbonate + NH4(+) + 2 ATP = carbamoyl phosphate + 2 ADP + phosphate + 2 H(+) [RHEA:18029]
  Cofactors: Mg(2+), Mn(2+)
  Evidence for the pathway: by sequence model
Step 2 of 3: Aspartate carbamoyltransferase catalytic subunit, gene pyrB (CMM_1786), UniProt A5CRX9, EC 2.1.3.2
  carbamoyl phosphate + L-aspartate = N-carbamoyl-L-aspartate + phosphate + H(+) [RHEA:20013]
  Function: Catalyzes the condensation of carbamoyl phosphate and aspartate to form carbamoyl aspartate and inorganic phosphate, the committed step in the de novo pyrimidine nucleotide biosynthesis pathway.
  Evidence for the pathway: by sequence model

Sub-pathway: orotate from (S)-dihydroorotate (quinone route)
Step 1 of 1: Dihydroorotate dehydrogenase (quinone), gene pyrD (CMM_1846), UniProt A5CS38, EC 1.3.5.2
  (S)-dihydroorotate + a quinone = orotate + a quinol [RHEA:30187]
  Cofactors: FMN
  Location: Cell membrane; Peripheral membrane protein
  Evidence for the pathway: by sequence model

Pathway: UMP biosynthesis via de novo pathway (pyrimidine metabolism) in Clavibacter michiganensis subsp. michiganensis (strain NCPPB 382).
